Pathway: isopentenyl diphosphate biosynthesis via DXP pathway
Organism: Ureaplasma urealyticum serovar 10 (strain ATCC 33699 / Western)

Class: Isoprenoid biosynthesis

Sub-pathway: isopentenyl diphosphate from 1-deoxy-D-xylulose 5-phosphate
Step 3 of 6: 4-diphosphocytidyl-2-C-methyl-D-erythritol kinase, gene ispE (UUR10_0705), UniProt B5ZCB5, EC 2.7.1.148
  4-CDP-2-C-methyl-D-erythritol + ATP = 4-CDP-2-C-methyl-D-erythritol 2-phosphate + ADP + H(+) [RHEA:18437]
  Function: Catalyzes the phosphorylation of the position 2 hydroxy group of 4-diphosphocytidyl-2C-methyl-D-erythritol.
  Evidence for the pathway: by sequence model
